varespladib methyl
Vipera berus, Comparative Toxicogenomics Database, MeSH C545088

Effects on cell and tissue processes:
- varespladib methyl results in decreased phospholipase A2 activity (PMID 27571102)
